RNF166 (Homo sapiens): relations recorded in Comparative Toxicogenomics Database

RNF166 is affected by 2,3,7,8-tetrachlorodibenzodioxine [PMID 20106945, 21632981]; S-(1,2-dichlorovinyl)-L-cysteine [PMID 35811015]; aristolochic acid A [PMID 33212167]; butanal [PMID 26079696]; doxorubicin [PMID 29803840]; lipopolysaccharide [PMID 35811015]; nickel atom [PMID 24768652, 25583101]; nickel sulfate [PMID 22714537]; ozone [PMID 35430440]; sodium arsenite [PMID 22714537]; sunitinib [PMID 31533062]; thalidomide [PMID 30067223]; trichostatin A [PMID 28542535]; valproic acid [PMID 29154799].